a dodecanoyl-[acp domain within a fatty acid synthase] (cpd48730) in ModelSEED biochemistry

formula C26H48N3O9PR2S, charge 0; SMILES *[NH2+][C@@H](COP(=O)([O-])OCC(C)(C)[C@@H](O)C(=O)NCCC(=O)NCCSC(=O)CCCCCCCCCCC)C(*)=O

MetaCyc Dodecanoyl-TYPE-I-FAS-ACPs

Consumed in:
- H2O + a dodecanoyl-[acp domain within a fatty acid synthase] <=> H+ + ddca + a holo-[acyl carrier protein] domain within a fatty acid synthase (rxn57395)
- H+ + Malonyl-CoA + a dodecanoyl-[acp domain within a fatty acid synthase] <=> CoA + CO2 + a 3-oxotetradecanoyl-[acp domain within a fatty acid synthase] (rxn57674)
- NADP + a dodecanoyl-[acp domain within a fatty acid synthase] <=> NADPH + H+ + a (2E)-dodec-2-enoyl-[acp domain within a fatty acid synthase] (rxn58016)
- CoA + a dodecanoyl-[acp domain within a fatty acid synthase] <=> Lauroyl-CoA + a holo-[acyl carrier protein] domain within a fatty acid synthase (rxn58171)